KCNB2: pathway-derived functional interactions
Reactome functional interaction network. Organism: Homo sapiens.

- KCNB2 is functionally linked, without direction, to [same complex] KCNAB1, KCNAB2, KCNAB3.